Network of the glutathione metabolism pathway
Integration of Transcriptomics and Metabolomics for Pepper (Capsicum annuum L.) in Response to Heat Stress. Jing Wang, et al. Int J Mol Sci. 2019 Oct;20(20):5042. PMC6829368, Figure 9

Network of the glutathione metabolism pathway. The location of the node is metabolites and the substances on the line are genes. Metabolites and genes in italics were not detected. Some of them that were unaffected by HS have been omitted from this graph. The red numbers represent the |log2fold change| of genes or metabolites for control and HS in 17CL30, while the blue number represents the |log2fold change| of genes or metabolites for control and HS in 05S180.

Candidate Homo sapiens genes, from OCR of the figure and alias matching: ODC1, GGCT, OPLAH, SRM, GCLC, GSS, RRM1
